OptFlux repository model iOD907: Carbon fixation in photosynthetic organisms and Methane metabolism
Organism: Kluyveromyces lactis NRRL Y-1140
2 reactions and 2 genes.

reaction | equation | compartment | EC | gene rule | PMID
R01068 C3 (Glyceronephosphate+D-Glyceraldehyde3-phosphate<=>D-Fructose1,6-bisphosphate) | C00111_Glycerone phosphate_C3H7O6P + C00118_D-Glyceraldehyde 3-phosphate_C3H7O6P ⇌ C00354_D-Fructose 1,6-bisphosphate_C6H14O12P2 | cytoplasmic | 4.1.2.13 | FBA1_KLLA0E07569g | -
R00762 C3 (D-Fructose1,6-bisphosphate+H2O=>D-Fructose6-phosphate+Orthophosphate) | C00001 H2O + C00354_D-Fructose 1,6-bisphosphate_C6H14O12P2 → C00085_D-Fructose 6-phosphate_C6H13O9P + C00009 Orthophosphate | cytoplasmic | 3.1.3.11 | FBP1_KLLA0E01211g | -

Genes: FBA1_KLLA0E07569g, FBP1_KLLA0E01211g